Compound: Malonyl-[acyl-carrier protein]
KEGG compound C01209
Also called: Malonyl-[acp]

[Properties]
  Formula: C3H3O3SR

[Reactions]
  Malonyl-CoA + Acyl-carrier protein <=> CoA + Malonyl-[acyl-carrier protein] (R01626, EC 2.3.1.39, 2.3.1.85)
  Acyl-[acyl-carrier protein] + Malonyl-[acyl-carrier protein] <=> 3-Oxoacyl-[acyl-carrier protein] + CO2 + Acyl-carrier protein (R02768, EC 2.3.1.179, 2.3.1.41)
  Acetyl-[acyl-carrier protein] + Malonyl-[acyl-carrier protein] <=> Acetoacetyl-[acp] + CO2 + Acyl-carrier protein (R04355, EC 2.3.1.179, 2.3.1.41)
  Dodecanoyl-[acyl-carrier protein] + Malonyl-[acyl-carrier protein] <=> 3-Oxotetradecanoyl-[acp] + CO2 + Acyl-carrier protein (R04726, EC 2.3.1.179, 2.3.1.41)
  Butyryl-[acp] + Malonyl-[acyl-carrier protein] <=> 3-Oxohexanoyl-[acp] + CO2 + Acyl-carrier protein (R04952, EC 2.3.1.179, 2.3.1.41)
  Hexanoyl-[acp] + Malonyl-[acyl-carrier protein] <=> 3-Oxooctanoyl-[acp] + CO2 + Acyl-carrier protein (R04957, EC 2.3.1.179, 2.3.1.41)
  Octanoyl-[acp] + Malonyl-[acyl-carrier protein] <=> 3-Oxodecanoyl-[acp] + CO2 + Acyl-carrier protein (R04960, EC 2.3.1.179, 2.3.1.41)
  Decanoyl-[acp] + Malonyl-[acyl-carrier protein] <=> 3-Oxododecanoyl-[acp] + CO2 + Acyl-carrier protein (R04963, EC 2.3.1.179, 2.3.1.41)
  Tetradecanoyl-[acp] + Malonyl-[acyl-carrier protein] <=> 3-Oxohexadecanoyl-[acp] + CO2 + Acyl-carrier protein (R04968, EC 2.3.1.179, 2.3.1.41)
  Hexadecanoyl-[acp] + Malonyl-[acyl-carrier protein] <=> 3-Oxostearoyl-[acp] + Acyl-carrier protein + CO2 (R07762, EC 2.3.1.179, 2.3.1.199)
  Malonyl-[acyl-carrier protein] + Biotinyl-[protein] <=> Acetyl-[acyl-carrier protein] + Carboxybiotinyl-[protein] (R08936, EC 2.1.3.10)
  Acetyl-[acyl-carrier protein] + Malonate <=> Malonyl-[acyl-carrier protein] + Acetate (R08944, EC 2.3.1.187)
  Malonyl-[acyl-carrier protein] <=> Acetyl-[acyl-carrier protein] + CO2 (R09482, EC 4.1.1.124, 4.1.1.87)
  S-Adenosyl-L-methionine + Malonyl-[acyl-carrier protein] <=> S-Adenosyl-L-homocysteine + Malonyl-[acp] methyl ester (R09543, EC 2.1.1.197)
  Malonyl-[acp] methyl ester + Malonyl-[acyl-carrier protein] <=> 3-Ketoglutaryl-[acp] methyl ester + CO2 + Acyl-carrier protein (R10115, EC 2.3.1.179, 2.3.1.41)
  Glutaryl-[acp] methyl ester + Malonyl-[acyl-carrier protein] <=> 3-Ketopimeloyl-[acp] methyl ester + CO2 + Acyl-carrier protein (R10119, EC 2.3.1.179, 2.3.1.41)
  Octanoyl-CoA + Malonyl-[acyl-carrier protein] <=> 3-Oxodecanoyl-[acp] + CoA + CO2 (R10172, EC 2.3.1.207)
  Acetyl-CoA + Malonyl-[acyl-carrier protein] <=> Acetoacetyl-[acp] + CoA + CO2 (R10707, EC 2.3.1.180)
  ATP + Malonyl-[acyl-carrier protein] + L-Glutamine + H2O <=> AMP + Diphosphate + Malonamoyl-[acyl-carrier protein] + L-Glutamate (R11515, EC 6.3.5.-)
  3-Methylbutanoyl-CoA + Malonyl-[acyl-carrier protein] <=> 5-Methyl-3-oxohexanoyl-[acyl-carrier-protein] + CoA + CO2 (R12732, EC 2.3.1.300)
  2-Methylpropanoyl-CoA + Malonyl-[acyl-carrier protein] <=> 4-Methyl-3-oxopentanoyl-[acyl-carrier-protein] + CoA + CO2 (R12733, EC 2.3.1.300)
  (S)-2-Methylbutanoyl-CoA + Malonyl-[acyl-carrier protein] <=> (4S)-4-Methyl-3-oxohexanoyl-[acyl-carrier-protein] + CoA + CO2 (R12734, EC 2.3.1.300)
  Lauroyl-CoA + Malonyl-[acyl-carrier protein] <=> 3-Oxotetradecanoyl-[acp] + CoA + CO2 (R12735, EC 2.3.1.301)
  Long-chain acyl-CoA + Malonyl-[acyl-carrier protein] <=> Long-chain 3-oxoacyl-[acyl-carrier protein] + CoA + CO2 (R13257, EC 2.3.1.301)
  Long-chain acyl-[acyl-carrier protein] + Malonyl-[acyl-carrier protein] <=> Long-chain 3-oxoacyl-[acyl-carrier protein] + CO2 + Acyl-carrier protein (R13258, EC 2.3.1.293)
  Very-long-chain acyl-[acyl-carrier protein] + Malonyl-[acyl-carrier protein] <=> Very-long-chain 3-oxoacyl-[acyl-carrier protein] + CO2 + Acyl-carrier protein (R13262, EC 2.3.1.293)
  Ultra-long-chain mono-unsaturated acyl-[acyl-carrier protein] + Malonyl-[acyl-carrier protein] <=> Ultra-long-chain mono-unsaturated 3-oxo-fatty acyl-[acyl-carrier protein] + CO2 + Acyl-carrier protein (R13266, EC 2.3.1.293)
  Ultra-long-chain di-unsaturated acyl-[acyl-carrier protein] + Malonyl-[acyl-carrier protein] <=> Ultra-long-chain di-unsaturated 3-oxo-fatty acyl-[acyl-carrier protein] + CO2 + Acyl-carrier protein (R13270, EC 2.3.1.294)
  4-Methyl-2-oxopentanoate + Malonyl-[acyl-carrier protein] + Protein N6-(lipoyl)lysine <=> 5-Methyl-3-oxohexanoyl-[acyl-carrier-protein] + [Protein]-N6-[(R)-dihydrolipoyl]-L-lysine + 2 CO2 (R13437, EC 2.3.1.328)

[Pathways]
  Fatty acid biosynthesis (map00061)
  Mycolic acid biosynthesis (map00074)
  Tetracycline biosynthesis (map00253)
  Biotin metabolism (map00780)
  Metabolic pathways (map01100)
  Biosynthesis of secondary metabolites (map01110)
  Fatty acid metabolism (map01212)
  Biosynthesis of cofactors (map01240)

[Modules]
  Fatty acid biosynthesis, initiation (M00082)
  Fatty acid biosynthesis, elongation (M00083)
  Pimeloyl-ACP biosynthesis, BioC-BioH pathway, malonyl-ACP => pimeloyl-ACP (M00572)
  Meromycolic acid biosynthesis, initiation and elongation FAS II (KasA) (M00885)
  Meromycolic acid biosynthesis, initiation and elongation FAS II (KasA and KasB) (M00886)

[Comment]
  Generic compound in reaction hierarchy
  R = acyl-carrier protein

[Cross-references]
  PubChem: 4431
  ChEBI: 17330
